Peptidoglycan recycling in Staphylococcus epidermidis (strain ATCC 12228 / FDA PCI 1200)

Class: Cell wall biogenesis

Member: PTS system MurNAc-GlcNAc-specific EIIBC component, gene SE_1890, UniProt Q8CNB2, EC 2.7.1.-
  N-acetyl-beta-D-muramate-(1->4)-N-acetyl-D-glucosamine(out) + N(pros)-phospho-L-histidyl-[protein] => 6-phospho-N-acetyl-beta-D-muramate-(1->4)-N-acetyl-D-glucosamine(in) + L-histidyl-[protein] [RHEA:66784]
  Location: Cell membrane; Multi-pass membrane protein
  Function: The phosphoenolpyruvate-dependent sugar phosphotransferase system (sugar PTS), a major carbohydrate active transport system, catalyzes the phosphorylation of incoming sugar substrates concomitantly with their translocation across the cell membrane. This system is involved in the uptake and phosphorylation of MurNAc-GlcNAc, the principle peptidoglycan turnover product of S.aureus, yielding cytoplasmic MurNAc 6P-GlcNAc.
  Evidence for the pathway: by similarity
